Reaction: hydrogencarbonate [side 1] + glutathione [side 1] + lithocholate [side 2] = hydrogencarbonate [side 2] + glutathione [side 2] + lithocholate [side 1]
Mass and charge balanced. Transport between compartments.
Compounds:
- hydrogencarbonate (MNXM1094693; chebi:17544), CHO3, charge -1, SMILES [H]OC(=O)[O-]
- glutathione (MNXM490899; chebi:57925), C10H16N3O6S, charge -1, SMILES [NH3+][C@@H](CCC(=O)N[C@@H](CS)C(=O)NCC(=O)[O-])C(=O)[O-]
- lithocholate (MNXM741060; chebi:29744), C24H39O3, charge -1, SMILES C[C@H](CCC(=O)[O-])[C@H]1CC[C@H]2[C@@H]3CC[C@@H]4C[C@H](O)CC[C@]4(C)[C@H]3CC[C@]12C

The same reaction in each source database:
- BiGG: Reduced glutathione [extracellular] + Bicarbonate [extracellular] + Lithocholate [cytosol] = Reduced glutathione [cytosol] + Bicarbonate [cytosol] + Lithocholate [extracellular]
- VMH: Bicarbonate [cytosol] + Reduced glutathione [cytosol] + lithocholate [extracellular] => Bicarbonate [extracellular] + Reduced glutathione [extracellular] + lithocholate [cytosol]

Names: Resistance-Nodulation-Cell Division (RND)
EC numbers: 2.A.60.1.14
Source identifiers: BiGG r2143, VMH r2143
MetaNetX MNXR106040
